Genome-scale metabolic model of Staphylococcus epidermidis ATCC 12228 (BioModels MODEL2012220002): sep02040
Organism: Staphylococcus epidermidis ATCC 12228
1 reaction and 4 genes.

reaction | equation | compartment | EC | gene rule | PMID
ORNabc: Ornithine transport via ABC system | ATP [cytosol] + H2O [cytosol] + Ornithine [extracellular space] → ADP [cytosol] + H+ [cytosol] + Ornithine [cytosol] + Phosphate [cytosol] | several | 3.6.3.21 | NP_765580.1 or (NP_765546.1 and NP_765547.1 and NP_765548.1) | -

Genes: NP_765580.1, NP_765546.1, NP_765547.1, NP_765548.1